Regulated entity: GIP
Type: protein
Organism: Homo sapiens
Identifier: P09681
Protein name: Gastric inhibitory polypeptide

Curated causal relations that act on it:
1. α-D-glucose (small molecule) up-regulates the quantity of GIP.
  Evidence (PMID 31693916; Homo sapiens, pancreatic beta cell): GIP and GLP-1 were classified as incretin1 hormones since they are secreted in response to glucose ingestion and augment glucose-induced insulin secretion